# Sodium stearate (NF)
KEGG drug D05875

Properties:
Formula: C18H35O2. Na
Exact mass: 306.2535
Mol weight: 306.46

Efficacy:
Pharmaceutic aid (emulsifying, stiffening)

Cross-references:
CAS: 822-16-2
PubChem: 47207536
ChEBI: 132109
LigandBox: D05875
J-GLOBAL: J7.124B
